(E)-2-Methylbutanal oxime
KEGG compound C19491

Properties
- Formula: C5H11NO
- Exact mass: 101.0841
- Mol weight: 101.1469

Reactions
- L-Isoleucine + 2 Oxygen + 2 [Reduced NADPH---hemoprotein reductase] <=> (E)-2-Methylbutanal oxime + 2 [Oxidized NADPH---hemoprotein reductase] + CO2 + 3 H2O (R09403, EC 1.14.14.39)
- N,N-Dihydroxy-L-isoleucine <=> (E)-2-Methylbutanal oxime + CO2 + H2O (R10029, EC 1.14.14.38, 1.14.14.39)
- (E)-2-Methylbutanal oxime <=> (Z)-2-Methylbutanal oxime (R10030, EC 1.14.14.41)
- (E)-2-Methylbutanal oxime + [Reduced NADPH---hemoprotein reductase] + Oxygen <=> (2R)-2-Hydroxy-2-methylbutanenitrile + [Oxidized NADPH---hemoprotein reductase] + 2 H2O (R11597, EC 1.14.14.41)

Pathways
- Cyanoamino acid metabolism (map00460)
- Biosynthesis of secondary metabolites (map01110)
- 2-Oxocarboxylic acid metabolism (map01210)

Cross-references
- PubChem: 124490163
- ChEBI: 134628
